Reaction: 4-O-phospho-L-tyrosine [side 1] = 4-O-phospho-L-tyrosine [side 2]
Mass and charge balanced. Transport between compartments.

The same reaction in each source database:
- ModelSEED: Phosphotyrosine [inside] = Phosphotyrosine [outside]

Names: phopho-L-tyrosine transport via diffusion (extracellular to periplasm); TYRPtex; phopho-L-tyrosine transport via diffusion

Source identifiers: ModelSEED rxn09337
MetaNetX MNXR146614
